Automatic matches of the figure's words to Homo sapiens gene names (unchecked): BCL2, FOXO4, CDK6, CDK4, CDK2
Automatic matches of the figure's words to Mus musculus gene names (unchecked): Bcl2, Foxo4, Cdk6, Cdk4, Cdk2

Caption: Cellular senescence (i.e., permanent cessation of cell division) is triggered by a variety of stresses. The tumor suppressor p16 INK4, as well as the p53 and p21 proteins, function as cyclin-dependent kinase inhibitors, preventing phosphorylation of the Rb protein and consequently arresting the cell cycle. They release SASP factors which severely damage neighboring cells. Senescent cells can escape apoptosis by upregulation of pro-survival pathways (SCAPs = senescent cell antiapoptotic pathways). Senolytic therapies primarily target SCAPs, as exemplified in .
Paper: Control of the Autophagy Pathway in Osteoarthritis: Key Regulators, Therapeutic Targets and Therapeutic Strategies. Maria Teresa Valenti, et al. Int J Mol Sci. 2021 Mar;22(5):2700. PMC7962119, F3
Pathway figure: Cellular senescence (i.e., permanent cessation of cell division) is triggered by a variety of stresses
